A KEGG ortholog group

The ortholog described above: bactericin
KEGG ortholog K29292
Symbol: lciA_B, plnA, entB
